An enzyme

## Reaction
* UDP-alpha-D-galactose + beta-D-glucosyl-(1<->1)-ceramide = UDP + beta-D-galactosyl-(1->4)-beta-D-glucosyl-(1<->1)-ceramide

## Reactions in KEGG
* Glucosylceramide + UDP-alpha-D-galactose <=> Lactosylceramide + UDP (R03354)
* Glucosylceramide + UDP-D-galactose <=> Lactosylceramide + UDP (R06276)

## Substrates
* UDP-alpha-D-galactose; beta-D-glucosyl-(1<->1)-ceramide

## Products
* UDP; beta-D-galactosyl-(1->4)-beta-D-glucosyl-(1<->1)-ceramide

## Pathways
* Sphingolipid metabolism (map00600)
* Metabolic pathways (map01100)

The enzyme described above: glucosylceramide beta-1,4-galactosyltransferase
EC 2.4.1.274
Class: Transferases > Glycosyltransferases > Hexosyltransferases
Systematic name: UDP-alpha-D-galactose:beta-D-glucosyl-(1<->1)-ceramide 4-beta-D-galactosyltransferase
Also called: lactosylceramide synthase; uridine diphosphate-galactose:glucosyl ceramide beta 1-4 galactosyltransferase; UDP-Gal:glucosylceramide beta1->4galactosyltransferase; GalT-2 (misleading); UDP-galactose:beta-D-glucosyl-(1<->1)-ceramide beta-1,4-galactosyltransferase

## Comment
* Involved in the synthesis of several different major classes of glycosphingolipids.

## Orthologs
* beta-1,4-galactosyltransferase 6 (B4GALT6, K07553): human B4GALT6
* beta-1,4-galactosyltransferase 5 (B4GALT5, K09905): human B4GALT5

## History
* EC 2.4.1.274 created 2011

## References
* Chatterjee S and Castiglione E. UDPgalactose:glucosylceramide beta 1----4-galactosyltransferase activity in human proximal tubular cells from normal and familial hypercholesterolemic homozygotes. Biochim Biophys Acta 923:136-42 (1987) PMID:3099851
* Trinchera M et al. Localization in the Golgi apparatus of rat liver UDP-Gal:glucosylceramide beta 1----4galactosyltransferase. Biochemistry 30:2719-24 (1991) PMID:1900430
* Chatterjee S et al. Purification of uridine diphosphate-galactose:glucosyl ceramide, beta 1-4 galactosyltransferase from human kidney. J Biol Chem 267:7148-53 (1992) PMID:1551920
* Nomura T et al. Purification, cDNA cloning, and expression of UDP-Gal: glucosylceramide beta-1,4-galactosyltransferase from rat brain. J Biol Chem 273:13570-7 (1998) PMID:9593693
* Takizawa M et al. cDNA cloning and expression of human lactosylceramide synthase. Biochim Biophys Acta 1438:301-4 (1999) PMID:10320813
